Caption: Heme synthesis pathway. 1Mitochondrial enzyme.
Paper: Diagnosis of acute intermittent porphyria in a renal transplant patient: A case report. Cristina Sirch, et al. World J Transplant. 2022 Jan 18;12(1):8-14. PMC8771597, F1
Pathway figure: Diagnosis of acute intermittent porphyria in a renal transplant patient: A case report
